Curated chemical-gene interactions, Comparative Toxicogenomics Database
Organism: Mus musculus

The compound results in increased activity of protein:
- Casp3, Casp8 (PMID 26756871)

Interactions in context:
- wogonin inhibits the reaction [the compound results in increased activity of CASP3 protein] (PMID 26756871)
- wogonin inhibits the reaction [the compound results in increased activity of CASP8 protein] (PMID 26756871)

Effects on cell and tissue processes:
- the compound results in increased positive regulation of apoptotic process, in RAW 264.7 Cells (PMID 26756871)
- wogonin inhibits the reaction [the compound results in increased positive regulation of apoptotic process], in RAW 264.7 Cells (PMID 26756871)

Compound: Bisphenol A-Glycidyl Methacrylate (MeSH D017438)
